L-ascorbate biosynthesis IV

Organism: Arabidopsis thaliana
Source: AraCyc 15.0

Reaction steps:
1. UDP-α-D-glucuronate + H2O => D-glucopyranuronate + H+ + UDP (EC 3.2.1; RXN3DJ-64)
   no enzyme is linked to this step in the database
2. D-glucopyranuronate <=> aldehydo-D-glucuronate (RXN-14693; spontaneous)
3. aldehydo-D-glucuronate + NADPH + H+ => L-gulonate + NADP+ (EC 1.1.1.19; GLUCURONATE-REDUCTASE-RXN)
   no enzyme is linked to this step in the database
   follows step 1
4. L-gulonate + H+ => L-gulono-1,4-lactone + H2O (EC 3.1.1.17; RXN-8783)
   no enzyme is linked to this step in the database
5. oxygen + L-gulono-1,4-lactone => L-xylo-hex-3-ulono-1,4-lactone + hydrogen peroxide (EC 1.1.3.8; L-GULONOLACTONE-OXIDASE-RXN)
   enzyme: L-gulonolactone oxidase, encoded by AT5G56470.1, AT2G46760.1, AT2G46740.1, AT5G56490.1, AT5G11540.1, AT2G46750.1, AT1G32300.1; evidence: computational
6. L-xylo-hex-3-ulono-1,4-lactone => H+ + L-ascorbate (RXN-8784; spontaneous)
   part of the overall reaction L-gulono-1,4-lactone + oxygen => L-ascorbate + hydrogen peroxide + H+
   enzyme: L-gulonolactone oxidase, encoded by AT5G11540.1, AT2G46760.1, AT2G46750.1, AT5G56470.1, AT2G46740.1, AT5G56490.1, AT1G32300.1; evidence: computational

Genes (7): GulLO7, GulLO6, GulLO5, GulLO4, GulLO3, GulLO2, GulLO1

Identifier: PWY3DJ-35471
Synonyms: vitamin C biosynthesis; L-ascorbic acid biosynthesis IV
Pathway class: Ascorbate Biosynthesis

Summary:
Vitamin C (L-ascorbate), a reducing agent and antioxidant, is a cofactor in reactions catalyzed by copper-dependent monooxygenases and iron-dependent dioxygenases. It is synthesized, in vertebrates having this capacity, from D-glucuronate. This compound is formed through direct hydrolysis of UDP-α-D-glucuronate by enzyme(s) bound to the endoplasmic reticulum membrane. They share many properties with, and are most likely identical to, UDP-glucuronosyltransferases [PMID 17222174].

L-ascorbate can be biosynthesized by plants (see L-ascorbate biosynthesis I (L-galactose pathway)), some bacteria (see L-ascorbate biosynthesis III) and many vertebrates. It is used in the pharmaceutical industry for the production of vitamin supplements, cosmetics and therapeutic preparations. It is also used in the food, beverage and animal feed industries. 

L-ascorbate is an essential vitamin in the diet of humans, non-human primates and certain other vertebrates that cannot biosynthesize it (some fish and birds, bats and guinea pigs). These species rely on mechanisms for efficient uptake and recycling of this vitamin (see pathway ascorbate recycling (cytosolic)). It is taken up in the intestine, transported in plasma and delivered to tissues. Its recycling in erythrocytes has been described (reviewed in [PMID 9405334]). It has roles in collagen biosynthesis, as an antioxidant, as a cofactor in reactions catalyzed by some metal-dependent mono- and dioxygenases, and may be involved in cell signaling reactions and transcription factor activation. A deficiency of vitamin C leads to the disorder scurvy (reviewed in [PMID 16516325, 17222174]). Yeasts are known to biosynthesize D-erythroascorbate, a 5-carbon analog of ascorbate. It functions as an antioxidant, but it lacks antiscorbutic activity (prevention of scurvy) (reviewed in [PMID 16516325]). 

The mammalian liver pathway for L-ascorbate biosynthesis is shown here. D-glucuronate is formed from hydrolysis of UDP-α-D-glucuronate by a membrane-bound enzyme(s) of the endoplasmic reticulum, probably UDP-glucuronidase(s) (reviewed in [PMID 17222174]. The ultimate precursor of UDP-α-D-glucuronate is D-glucose (see pathway UDP-D-xylose biosynthesis). D-glucuronate is reduced to L-gulonate by a NADP+-dependent aldehyde reductase. A broad specificity lactonase then forms L-gulono-1,4-lactone. The L-gulono-1,4-lactone is oxidized to L-ascorbate by L-gulonolactone oxidase via an intermediate lactone which spontaneously isomerizes to L-ascorbate. The production of hydrogen peroxide by this endoplasmic reticulum enzyme is unusual and transfer of electrons to another acceptor might occur in intact cells, as has been shown for plant homologues of this enzyme. L-Gulonolactone oxidase is deficient in humans and other animals unable to biosynthesize L-ascorbate due to mutations in the gene encoding it [PMID 8175804]. Reviewed in [PMID 17222174, 9405334]).
